A drug group

Class:
  Neuropsychiatric agent
  DG01478  Dopamine antagonist
  DG01474  Dopamine D2-receptor antagonist
  DG03200  Antipsychotic agent
  DG01940  Butyrophenone derivative

The drug group described above: Moperone
KEGG drug group DG00888

Members:
  D02623  Moperone (INN)
  D01105  Moperone hydrochloride (JAN)

Comment:
  ATC code: N05AD04
